Organism: Pseudomonas putida (strain ATCC 47054 / DSM 6125 / CFBP 8728 / NCIMB 11950 / KT2440)

Sub-pathway: CoA from (R)-pantothenate
Step 1 of 5: Type III pantothenate kinase, gene coaX (PP_0438), UniProt Q88QQ0, EC 2.7.1.33
  (R)-pantothenate + ATP = (R)-4'-phosphopantothenate + ADP + H(+) [RHEA:16373]
  Cofactors: NH4(+), K(+)
  Location: Cytoplasm
  Evidence for the pathway: by sequence model
Step 4 of 5: Phosphopantetheine adenylyltransferase, gene coaD (PP_5123), UniProt Q88CQ7, EC 2.7.7.3
  (R)-4'-phosphopantetheine + ATP + H(+) = 3'-dephospho-CoA + diphosphate [RHEA:19801]
  Cofactors: Mg(2+)
  Location: Cytoplasm
  Evidence for the pathway: by sequence model
Step 5 of 5: Dephospho-CoA kinase, gene coaE (PP_0631), UniProt Q88Q65, EC 2.7.1.24
  3'-dephospho-CoA + ATP = ADP + CoA + H(+) [RHEA:18245]
  Location: Cytoplasm
  Function: Catalyzes the phosphorylation of the 3'-hydroxyl group of dephosphocoenzyme A to form coenzyme A.
  Evidence for the pathway: by sequence model

Pathway: coenzyme A biosynthesis (cofactor biosynthesis) in Pseudomonas putida (strain ATCC 47054 / DSM 6125 / CFBP 8728 / NCIMB 11950 / KT2440).
